catechol 1,2-dioxygenase
KEGG ortholog K03381
Symbol: catA
EC: 1.13.11.1

[Reactions catalysed]
* Catechol + Oxygen <=> cis,cis-Muconate (R00817)
* 4-Chlorocatechol + Oxygen <=> 3-Chloro-cis,cis-muconate (R04258)
* 4-Methylcatechol + Oxygen <=> 3-Methyl-cis,cis-hexadienedioate (R05299)
* 3-Fluorocatechol + Oxygen <=> 2-Fluoro-cis,cis-muconate (R08114)
* 4-Fluorocatechol + Oxygen <=> 3-Fluoro-cis,cis-muconate (R08115)
* Tetrachlorocatechol + Oxygen <=> Tetrachloro-cis,cis-muconate (R09134)

[Pathways]
* Chlorocyclohexane and chlorobenzene degradation (map00361)
* Benzoate degradation (map00362)
* Fluorobenzoate degradation (map00364)
* Toluene degradation (map00623)
* Metabolic pathways (map01100)
* Microbial metabolism in diverse environments (map01120)
* Degradation of aromatic compounds (map01220)

[Modules]
* Catechol ortho-cleavage, catechol => 3-oxoadipate (M00568)

[Functional classification]
* Enzymes > 1. Oxidoreductases > 1.13  Acting on single donors with incorporation of molecular oxygen (oxygenases) > 1.13.11  With incorporation of two atoms of oxygen > 1.13.11.1  catechol 1,2-dioxygenase

[Genes in model organisms]
* Pseudomonas aeruginosa PAO1: catA

[Cross-references]
* GO: 0018576

[References]
* Neidle EL et al. DNA sequence of the Acinetobacter calcoaceticus catechol 1,2-dioxygenase I structural gene catA: evidence for evolutionary divergence of intradiol dioxygenases by acquisition of DNA sequence repetitions. J Bacteriol 170:4874-80 (1988) PMID:3170486
* Ehrt S et al. Genetic organization, nucleotide sequence and regulation of expression of genes encoding phenol hydroxylase and catechol 1,2-dioxygenase in Acinetobacter calcoaceticus NCIB8250. Mol Microbiol 18:13-20 (1995) PMID:8596453
